# Phenylacetothiohydroximate
KEGG compound C03719
Also called: (Z)-2-Phenyl-1-thioacetohydroximate

## Properties
* Formula: C8H9NOS
* Exact mass: 167.0405
* Mol weight: 167.23

## Reactions
* UDP-glucose + Phenylacetothiohydroximate <=> UDP + Desulfoglucotropeolin (R03213, EC 2.4.1.195)
* S-(Phenylacetothiohydroximoyl)-L-cysteine + H2O <=> Phenylacetothiohydroximate + Pyruvate + Ammonia (R08654, EC 4.4.1.-)

## Pathways
* Glucosinolate biosynthesis (map00966)
* Biosynthesis of secondary metabolites (map01110)
* 2-Oxocarboxylic acid metabolism (map01210)

## Cross-references
* PubChem: 6485
* KNApSAcK: C00007672
* NIKKAJI: J2.745.198E
